Organism: Histophilus somni (strain 2336) (Haemophilus somnus)

Sub-pathway: CMP-3-deoxy-D-manno-octulosonate from 3-deoxy-D-manno-octulosonate and CTP
Step 1 of 1: 3-deoxy-manno-octulosonate cytidylyltransferase, gene kdsB (HSM_0998), UniProt B0UT79, EC 2.7.7.38
  3-deoxy-alpha-D-manno-oct-2-ulosonate + CTP = CMP-3-deoxy-beta-D-manno-octulosonate + diphosphate [RHEA:23448]
  Location: Cytoplasm
  Function: Activates KDO (a required 8-carbon sugar) for incorporation into bacterial lipopolysaccharide in Gram-negative bacteria.
  Evidence for the pathway: by sequence model

Pathway: CMP-3-deoxy-D-manno-octulosonate biosynthesis (nucleotide-sugar biosynthesis) in Histophilus somni (strain 2336) (Haemophilus somnus).
